Caption: Omics and C4pathway analysis of two subtypes distinguished according to the decarboxylating enzyme in mature and immature tissues. (A) NADP-ME, NADP requiring malic enzyme. (B) NAD-ME, NAD requiring malic enzyme. Gene expression and proteomics data are provided as log2FC but for clarity of the figure only provided if either proteome or transcriptome changed by more than logFC of 0.5. Metabolite data is provided as concentration fold change. Omics data are highlighted in green, red, and yellow. Green: Increase in gene expression, protein accumulation, or in metabolite concentration in mature tissues compared to immature tissues. Red: Decrease in gene expression, in protein accumulation, or in metabolite concentration in mature tissues compared to immature tissues. Yellow: Up and down regulation of genes/enzymes that characterize isoforms in different tissues and organelles. Gray: no statistically significant difference between tissues. Numbers refer to enzymes. (1) PEP carboxylase, (2) NADP-malate dehydrogenase, (3) NADP-malic enzyme, (4) Pyruvate-Pi dikinase, (5) Rubisco (carboxylation), (6) glucose-1-phosphate adenylyltransferase, (7) alpha /beta amylase, (8) pyruvate dehydrogenase complex (dihydrolipoamide S-acetyltransferase), (9) fatty acid synthases (saturated fatty acids), (10) aspartate aminotrasferase, (11) NAD-malate dehydrogenase, (12) NAD-malic enzyme, (13) alanine amino transferase. Some steps were omitted for the sake of simplicity.
Paper: Metabolic Reconstruction of Setaria italica: A Systems Biology Approach for Integrating Tissue-Specific Omics and Pathway Analysis of Bioenergy Grasses. Cristiana G. de Oliveira Dal'Molin, et al. Front Plant Sci. 2016;7:1138. PMC4978736, Figure 6
Pathway figure: Omics and C4pathway analysis of two subtypes distinguished according to the decarboxylating enzyme in mature and immature tissues
